Pathway figure: The rice thylakoid membrane-bound ascorbate peroxidase OsAPX8 functions in tolerance to bacterial blight
Paper: The rice thylakoid membrane-bound ascorbate peroxidase OsAPX8 functions in tolerance to bacterial blight. Guanghuai Jiang, et al. Sci Rep. 2016;6:26104. PMC4868969, F7
Possible Homo sapiens genes, matched automatically to the figure's text: NPR1

Caption: Os8N3/Xa13 is induced in the chloroplast inner membrane by PXO99 through the ETI (effector-triggered immunity) pathway, where it interacts with tAPX to reduce its ability to detoxify the H2O2. The arrows indicate the positive regulation of the pathway, whereas blunted lines indicate the negative regulation of the pathway.
